Pathway figure: Antitumor mechanism of CT
Paper: The Anticancer Properties of Tanshinones and the Pharmacological Effects of Their Active Ingredients. Li Fu, et al. Front Pharmacol. 2020;11:193. PMC7098175, FIGURE 3
Candidate Homo sapiens genes, from OCR of the figure and alias matching: IGF1, HK2, BAD, JAK2, CTNNB1, STAT3, TSC2, HIF1A, LDHA, RHEB, SIRT3, CCND1

Caption: The antitumor mechanism of CT. Cryptotanshinone inhibits the proliferation of cancer cells and induces autophagy and apoptosis by inhibiting IGF-1, IL-6, and glycolysis and mediating the cell cycle and mitochondrial pathway and inhibits angiogenesis by inhibiting the LPS/Wnt signaling pathway. The arrow represents the promotion effect, and the T area represents the inhibition effect.
